A KEGG ortholog group

Reactions catalysed
  3-Dehydroquinate <=> 3-Dehydroshikimate + H2O (R03084)

Pathways
  Phenylalanine, tyrosine and tryptophan biosynthesis (map00400)
  Metabolic pathways (map01100)
  Biosynthesis of secondary metabolites (map01110)
  Biosynthesis of amino acids (map01230)

Modules
  Shikimate pathway, phosphoenolpyruvate + erythrose-4P => chorismate (M00022)

Functional classification
  Enzymes > 4. Lyases > 4.2  Carbon-oxygen lyases > 4.2.1  Hydro-lyases > 4.2.1.10  3-dehydroquinate dehydratase

This ortholog is 3-dehydroquinate dehydratase II.
KEGG ortholog K03786
Symbol: aroQ, qutE
EC: 4.2.1.10

Genes in model organisms
  Bacillus subtilis subsp. subtilis 168: yqhS
  Mycobacterium tuberculosis H37Rv: aroD
  Pseudomonas aeruginosa PAO1: aroQ2, aroQ1
  Synechocystis sp. PCC 6803: aroQ

Cross-references
  COG: COG0757
  GO: 0003855

References
  White PJ et al. The purification and characterization of 3-dehydroquinase from Streptomyces coelicolor. Biochem J 265:735-8 (1990) PMID:2306211
  Kleanthous C et al. A comparison of the enzymological and biophysical properties of two distinct classes of dehydroquinase enzymes. Biochem J 282 ( Pt 3):687-95 (1992) PMID:1554351
